Pathway figure: Distribution of the seven core targets in the serotonergic synapse signaling pathway and the drug‐pathway‐target‐disease network
Paper: Characterization of the Molecular Mechanisms Underlying Lurasidone‐Induced Acute Manic Episodes in Bipolar Depression: A Network Pharmacology and Molecular Docking Approach. Chao Li, et al. CNS Neurosci Ther. 2025 Apr;31(4). PMC11979968, F4
Automatic matches of the figure's words to Homo sapiens gene names (unchecked): DDC, SHE, EGFR, CNR1, MMP9, ESR1, HTR4

Caption: The distribution of the seven core targets in the serotonergic synapse signaling pathway and the drug‐pathway‐target‐disease network. (A) The distribution of the seven core targets in the serotonergic synapse signaling pathway. (B) The drug‐pathway‐target‐disease network diagram of lurasidone‐induced acute mania in people with bipolar depression
